Pathway figure: Hexosamine biosynthetic pathway (HBP)
Paper: O-GlcNAcylation: a novel pathway contributing to the effects of endothelin in the vasculature. Victor V. Lima, et al. Am J Physiol Regul Integr Comp Physiol. 2011 Feb;300(2):R236-R250. PMC3043796, F2
Automatic matches of the figure's words to Homo sapiens gene names (unchecked): OGT, GFPT1

Caption: Hexosamine biosynthetic pathway (HBP). Enzymes involved in the synthesis of uridine-diphosphate-O-GlcNAcylation (UDP-O-GlcNAc) from glucose and glucosamine and the O-GlcNAc modification of proteins are shown. Depicted in the figure is the interplay between O-GlcNAc and O-phosphorylation.
